Pathway figure: Canonical (NFKB1) pathway requires the NEMO (NFKB essential modulator) complex (IKB kinase A, IKB kinase B, IKB kinase G) to phosphorylate IKB, leading to its degradation
Paper: CD40 Signaling in Graves Disease Is Mediated Through Canonical and Noncanonical Thyroidal Nuclear Factor κB Activation. Hanna J. Lee, et al. Endocrinology. 2017 Feb 1;158(2):410-418. PMC5413074, F6
Possible Homo sapiens genes, matched automatically to the figure's text: CD40, IL6, CCL21

Caption: The canonical (NF-κB1) pathway requires the NEMO (NF-κB essential modulator) complex (IκB kinase α, IκB kinase β, IκB kinase γ) to phosphorylate IκB, leading to its degradation. The p65/p50 transcription factor is released and translocates into the nucleus. The noncanonical (NF-κB2) pathway is NEMO (NF-κB essential modulator) independent and requires phosphorylation of the p100 precursor. p100 is processed into p52, allowing the p52/Rel-B transcription factor to translocate into the nucleus. Once in the nucleus, the dimeric transcription factors can activate specific gene expression.
